BioModels MODEL1802080001: Fatma2018 -  Model of central carbon metabolism of E. coli with additional reactions to investigate potential routes of alkane synthesis

Compartments: DefaultCompartment (size 1)

Species
- 2-KETO-3-DEOXY-6-P-GLUCONATE: symbol met_0; initial 1e-07
- 2-KETOGLUTARATE: symbol met_1; initial 1e-07
- 2-PG: symbol met_2; initial 1e-07
- ACET: initial 1e-07
- ACETALD: initial 1e-07
- ACETYL-COA: symbol met_5; initial 1e-07
- ACETYL-P: symbol met_6; initial 1e-07
- ACP: initial 1e-07
- ADP: initial 1e-07
- ALPHA-D-GALACTOSE: symbol met_9; initial 1e-07
- AMMONIA: initial 1e-07
- AMP: initial 1e-07
- ATP: initial 1e-07
- CARBON-DIOXIDE: symbol met_13; initial 1e-07
- CIS-ACONITATE: symbol met_14; initial 1e-07
- CIT: initial 1e-07
- CO-A: symbol met_16; initial 1e-07
- CPD-2961: symbol met_17; initial 1e-07
- D-6-P-GLUCONO-DELTA-LACTONE: symbol met_18; initial 1e-07
- D-LACTATE: symbol met_19; initial 1e-07
- D-SEDOHEPTULOSE-7-P: symbol met_20; initial 1e-07
- D-XYLULOSE: symbol met_21; initial 1e-07
- DIHYDROXY-ACETONE-PHOSPHATE: symbol met_22; initial 1e-07
- DPG: initial 1e-07
- EDONOR_OXD: initial 1e-07
- EDONOR_RED: initial 1e-07
- ERYTHROSE-4P: symbol met_26; initial 1e-07
- ETOH: initial 1e-07
- FORMATE: initial 1e-07
- FRUCTOSE-16-DIPHOSPHATE: symbol met_29; initial 1e-07
- FRUCTOSE-6P: symbol met_30; initial 1e-07
- FUM: initial 1e-07
- G3P: initial 1e-07
- GAP: initial 1e-07
- GLC-6-P: symbol met_34; initial 1e-07
- GLYOX: initial 1e-07
- HYDROGEN-MOLECULE: symbol met_36; initial 1e-07
- L-ARABINOSE: symbol met_37; initial 1e-07
- L-RIBULOSE: symbol met_38; initial 1e-07
- L-RIBULOSE-5-P: symbol met_39; initial 1e-07
- MAL: initial 1e-07
- MANNOSE-6P: symbol met_41; initial 1e-07
- NAD: initial 1e-07
- NADH: initial 1e-07
- NADP: initial 1e-07
- NADPH: initial 1e-07
- OXALACETIC_ACID: initial 1e-07
- OXYGEN-MOLECULE: symbol met_47; initial 1e-07
- PALMITALDEHYDE: initial 1e-07
- PALMITOYL-ACP: symbol met_49; initial 1e-07
- PENTADECANE: initial 1e-07
- PHOSPHO-ENOL-PYRUVATE: symbol met_51; initial 1e-07
- PROTON: initial 1e-07; fixed
- PROTON_i: initial 1e-07; fixed
- PROTON_p: initial 1e-07
- PYRUVATE: initial 1e-07
- Pi: initial 1e-07
- RIBOSE-5P: symbol met_57; initial 1e-07
- SUC: initial 1e-07
- SUC-COA: symbol met_59; initial 1e-07
- THREO-DS-ISO-CITRATE: symbol met_60; initial 1e-07
- Ubiquinols: initial 1e-07
- Ubiquinones: initial 1e-07
- WATER: initial 1e-07; fixed
- XYLULOSE-5-PHOSPHATE: symbol met_64; initial 1e-07
- x_ACET: initial 1e-07; fixed
- x_ETOH: initial 1e-07; fixed
- x_EWork: initial 1e-07; fixed
- x_Glu: initial 1e-07; fixed
- x_O2: initial 1e-07; fixed
- x_Work: initial 1e-07; fixed
- x_ammonia: initial 1e-07; fixed
- x_biomass: initial 1e-07; fixed
- x_co2: initial 1e-07; fixed
- x_formate: initial 1e-07; fixed
- x_h2: initial 1e-07; fixed
- x_lactate: initial 1e-07; fixed
- x_pentadecane: initial 1e-07; fixed
- x_pi: initial 1e-07; fixed
- x_succinate: initial 1e-07; fixed

Reactions
1. 1TRANSKETO-RXN: XYLULOSE-5-PHOSPHATE + RIBOSE-5P <=> GAP + D-SEDOHEPTULOSE-7-P
2. 2OXOGLUTARATEDEH-RXN: NAD + 2-KETOGLUTARATE + CO-A => NADH + SUC-COA + CARBON-DIOXIDE
3. 2PGADEHYDRAT-RXN: 2-PG <=> WATER + PHOSPHO-ENOL-PYRUVATE
4. 2TRANSKETO-RXN: XYLULOSE-5-PHOSPHATE + ERYTHROSE-4P <=> FRUCTOSE-6P + GAP
5. 3PGAREARR-RXN: G3P <=> 2-PG
6. 6PFRUCTPHOS-RXN: FRUCTOSE-6P + ATP => FRUCTOSE-16-DIPHOSPHATE + ADP + PROTON
7. 6PGLUCONDEHYDROG-RXN: CPD-2961 + NADP => NADPH + L-RIBULOSE-5-P + CARBON-DIOXIDE
8. 6PGLUCONOLACT-RXN: WATER + D-6-P-GLUCONO-DELTA-LACTONE => CPD-2961 + PROTON
9. ACETALD-DEHYDROG-RXN: NADH + PROTON + ACETYL-COA => NAD + ACETALD + CO-A
10. ACETATEKIN-RXN: ACETYL-P + ADP => ATP + ACET
11. ACE_tx: x_ACET <=> ACET
12. ACONITATEDEHYDR-RXN: CIT <=> WATER + CIS-ACONITATE
13. ACONITATEHYDR-RXN: WATER + CIS-ACONITATE <=> THREO-DS-ISO-CITRATE
14. ALCOHOL-DEHYDROG-RXN: PROTON + NADH + ACETALD => NAD + ETOH
15. ARABISOM-RXN: L-ARABINOSE => L-RIBULOSE
16. ATPSynth: ADP + 4 PROTON_p + Pi => WATER + 3 PROTON_i + ATP
17. CITSYN-RXN: OXALACETIC_ACID + WATER + ACETYL-COA => PROTON + CIT + CO-A
18. CO2_tx: x_co2 <=> CARBON-DIOXIDE
19. Cytochrome_c_oxidase: Ubiquinols + 2 PROTON_i + 0.5 OXYGEN-MOLECULE => 2 PROTON_p + WATER + Ubiquinones
20. DLACTDEHYDROGNAD-RXN: NADH + PYRUVATE + PROTON => D-LACTATE + NAD
21. F16ALDOLASE-RXN: FRUCTOSE-16-DIPHOSPHATE <=> DIHYDROXY-ACETONE-PHOSPHATE + GAP
22. F16BDEPHOS-RXN: FRUCTOSE-16-DIPHOSPHATE + WATER => FRUCTOSE-6P + Pi
23. FHLMULTI-RXN: FORMATE + PROTON => HYDROGEN-MOLECULE + CARBON-DIOXIDE
24. FUMHYDR-RXN: WATER + FUM <=> MAL
25. GALACTOKIN-RXN: ATP + ALPHA-D-GALACTOSE <=> GLC-6-P + ADP + PROTON
26. GAPOXNPHOSPHN-RXN: NAD + GAP + Pi <=> NADH + PROTON + DPG
27. GLU6PDEHYDROG-RXN: NADP + GLC-6-P => NADPH + PROTON + D-6-P-GLUCONO-DELTA-LACTONE
28. Glu_tx: PHOSPHO-ENOL-PYRUVATE + x_Glu => PYRUVATE + GLC-6-P
29. H2_tx: x_h2 <=> HYDROGEN-MOLECULE
30. ISOCIT-CLEAV-RXN: THREO-DS-ISO-CITRATE => SUC + GLYOX
31. ISOCITDEH-RXN: NADP + THREO-DS-ISO-CITRATE => NADPH + CARBON-DIOXIDE + 2-KETOGLUTARATE
32. KDPGALDOL-RXN: 2-KETO-3-DEOXY-6-P-GLUCONATE => PYRUVATE + GAP
33. MALATE-DEH-RXN: MAL + NAD <=> PROTON + NADH + OXALACETIC_ACID
34. MALIC-NAD-RXN: NAD + MAL => NADH + PYRUVATE + CARBON-DIOXIDE
35. MALSYN-RXN: ACETYL-COA + WATER + GLYOX => PROTON + CO-A + MAL
36. MANNPISOM-RXN: MANNOSE-6P => FRUCTOSE-6P
37. NADH_DH_ubi: NADH + 4 PROTON_i + Ubiquinones => NAD + 3 PROTON_p + Ubiquinols
38. NH3_tx: x_ammonia => AMMONIA
39. O2_tx: x_O2 => OXYGEN-MOLECULE
40. PEPCARBOX-RXN: PHOSPHO-ENOL-PYRUVATE + CARBON-DIOXIDE => Pi + OXALACETIC_ACID
41. PEPCARBOXYKIN-RXN: ATP + OXALACETIC_ACID => PHOSPHO-ENOL-PYRUVATE + CARBON-DIOXIDE + ADP
42. PEPDEPHOS-RXN: PROTON + PHOSPHO-ENOL-PYRUVATE + ADP => PYRUVATE + ATP
43. PEPSYNTH-RXN: PYRUVATE + WATER + ATP => PHOSPHO-ENOL-PYRUVATE + 2 PROTON + AMP + Pi
44. PGLUCISOM-RXN: GLC-6-P <=> FRUCTOSE-6P
45. PGLUCONDEHYDRAT-RXN: CPD-2961 => 2-KETO-3-DEOXY-6-P-GLUCONATE + WATER
46. PHOSACETYLTRANS-RXN: Pi + ACETYL-COA => CO-A + ACETYL-P
47. PHOSGLYPHOS-RXN: DPG + ADP <=> G3P + ATP
48. PYRUVDEH-RXN: NAD + PYRUVATE + CO-A => NADH + CARBON-DIOXIDE + ACETYL-COA
49. PYRUVFORMLY-RXN: CO-A + PYRUVATE => FORMATE + ACETYL-COA
50. Pi_tx: x_pi => Pi
51. R601-RXN: Ubiquinols + FUM => SUC + Ubiquinones
52. RIB5PISOM-RXN: L-RIBULOSE-5-P <=> RIBOSE-5P
53. RIBULP3EPIM-RXN: L-RIBULOSE-5-P <=> XYLULOSE-5-PHOSPHATE
54. RIBULPEPIM-RXN: L-RIBULOSE-5-P => XYLULOSE-5-PHOSPHATE
55. RXN-11496: PYRUVATE + WATER + Ubiquinones => CARBON-DIOXIDE + Ubiquinols + ACET
56. RXN0-5116: L-RIBULOSE + ATP => PROTON + L-RIBULOSE-5-P + ADP
57. SUCCCOASYN-RXN: ADP + SUC-COA + Pi <=> SUC + ATP + CO-A
58. SUCCINATE-DEHYDROGENASE-UBIQUINONE-RXN: SUC + Ubiquinones => Ubiquinols + FUM
59. TRANSALDOL-RXN: GAP + D-SEDOHEPTULOSE-7-P <=> FRUCTOSE-6P + ERYTHROSE-4P
60. TRIOSEPISOMERIZATION-RXN: GAP <=> DIHYDROXY-ACETONE-PHOSPHATE
61. XYLULOKIN-RXN: D-XYLULOSE + ATP => XYLULOSE-5-PHOSPHATE + ADP + PROTON
62. acyacp_reductase: PROTON + NADPH + PALMITOYL-ACP <=> NADP + PALMITALDEHYDE + ACP
63. ade_kinase: AMP + ATP => 2 ADP
64. aldehyde_decarbonylase: 4 EDONOR_RED + 3 PROTON + PALMITALDEHYDE + OXYGEN-MOLECULE <=> FORMATE + 4 EDONOR_OXD + WATER + PENTADECANE
65. biomass: 1642 G3P + 4079 NAD + 3920 PYRUVATE + 960 PHOSPHO-ENOL-PYRUVATE + 2355 OXALACETIC_ACID + 1426 2-KETOGLUTARATE + 12502 AMMONIA + 31 GAP + 40680 ATP + 512 ERYTHROSE-4P + 49 GLC-6-P + 1207 ACETYL-COA + 17 FRUCTOSE-6P + 18320 NADPH + 860 RIBOSE-5P => x_biomass + 4079 NADH + 40680 ADP + 1207 CO-A + 40680 Pi + 18320 NADP
66. edonor: NADPH + EDONOR_OXD + x_EWork <=> EDONOR_RED + NADP
67. eth_tx: x_ETOH <=> ETOH
68. for_tx: x_formate <=> FORMATE
69. lac_tx: x_lactate <=> D-LACTATE
70. maintenance: ATP => Pi + ADP + x_Work
71. palmitoyl_acp: 7 NADH + 14 PROTON + 7 NADPH + 7 ATP + ACP + 8 ACETYL-COA => 7 WATER + 7 Pi + 7 NAD + 7 ADP + 8 CO-A + PALMITOYL-ACP + 7 NADP
72. pentadecane_tx: x_pentadecane <=> PENTADECANE
73. pyr_transhydrogenase: NADH + PROTON_p + NADP <=> NAD + NADPH + PROTON_i
74. succ_tx: x_succinate <=> SUC